Distinct signaling pathways mediate egl-4 phenotypes
A Novel Gain-of-Function Mutant of the Cyclic GMP-Dependent Protein Kinase egl-4 Affects Multiple Physiological Processes in Caenorhabditis elegans. David M. Raizen, et al. Genetics. 2006 May;173(1):177-187. PMC1461420, F4

Distinct signaling pathways mediate egl-4 phenotypes. egl-4 promotes a reduced longevity by negatively regulating the activity of the insulin signaling transcription factor daf-16 (), promotes a reduced body size by negatively regulating the activity of the dbl-1 TGF-β (; ), promotes a pale intestine and nondauer development by positively regulating the daf-7 TGF-β, as well as by another unidentified pathway (; ) (this work), and promotes a reduced locomotion and feeding rate in the presence of food by an as yet unidentified signaling pathway.

Candidate Caenorhabditis elegans genes, from OCR of the figure and alias matching: egl-4, daf-16, dbl-1, daf-7
